A biochemical reaction

Equation
(-)-Lariciresinol + NADP+ <=> (-)-Pinoresinol + NADPH + H+

Compounds
- NADPH (C00005, C21H30N7O17P3)
- NADP+ (C00006, C21H29N7O17P3)
- H+ (C00080, H)
- (-)-Lariciresinol (C20454, C20H24O6)
- (-)-Pinoresinol (C20455, C20H22O6)

Substrate-product pairs
- NADPH / NADP+ (RC00001)
- (-)-Lariciresinol / (-)-Pinoresinol (RC03087)

Pathways
- Biosynthesis of various plant secondary metabolites (map00999)
- Biosynthesis of secondary metabolites (map01110)

Name of this reaction: (-)-lariciresinol:NADP+ oxidoreductase
KEGG reaction R10227

Enzymes
- (-)-pinoresinol reductase (EC 1.23.1.3)

Orthologs
- pinoresinol/lariciresinol reductase (PLR, K21568): Arabidopsis PRR1, PRR2

Comment
- possibly intermediate (quinone methide)

Cross-references
- RHEA: 34430
